CellML model, repository biosimulations/biosimulations-physiome: Weinstein_2000_AE1

Publication: PMID 10894785

protein module
This is the CellML description of the Weinstein 2000 quantitative model of AE1 (Cl/HCO3 exchanger)
renal ion transport kidney medullary collecting duct

Component AE1
  values: K_HCO3_ext = 198 mM, K_HCO3_int = 198 mM, K_Cl_ext = 50 mM, K_Cl_int = 50 mM, P_HCO3_ext = 1247 cm per s, P_HCO3_int = 135 cm per s, P_Cl_ext = 562 cm per s, P_Cl_int = 61 cm per s, x_Tmax = 1 mM, K_I = 172 mM
  x_T = x_Tmax / (1 + HCO3_int / K_I)
  beta_ext = HCO3_ext / K_HCO3_ext
  beta_int = HCO3_int / K_HCO3_int
  gamma_ext = Cl_ext / K_Cl_ext
  gamma_int = Cl_int / K_Cl_int
  sigma = (1 + beta_ext + gamma_ext) * (P_HCO3_int * beta_int + P_Cl_int * gamma_int) + (1 + beta_int + gamma_int) * (P_HCO3_ext * beta_ext + P_Cl_ext * gamma_ext)
  J_AE1_HCO3 = x_T / sigma * (P_HCO3_int * beta_int * P_Cl_ext * gamma_ext - P_HCO3_ext * beta_ext * P_Cl_int * gamma_int)
  J_AE1_Cl = -J_AE1_HCO3
  x_ext = x_T * (P_HCO3_int * beta_int + P_Cl_int * gamma_int) / sigma
  x_int = x_T * (P_HCO3_ext * beta_ext + P_Cl_ext * gamma_ext) / sigma
  J_HCO3_influx = x_T / sigma * P_HCO3_ext * beta_ext * (P_HCO3_int * beta_int + P_Cl_int * gamma_int)
  J_HCO3_efflux = x_T / sigma * P_HCO3_int * beta_int * (P_HCO3_ext * beta_ext + P_Cl_ext * gamma_ext)
  J_Cl_influx = x_T / sigma * P_Cl_ext * gamma_ext * (P_HCO3_int * beta_int + P_Cl_int * gamma_int)
  Jo_bm = (1 / x_T * (1 / P_HCO3_ext + 1 / P_HCO3_int + K_HCO3_int / (P_HCO3_int * HCO3_int)))^(-1)
  Ji_bm = (1 / x_T * (1 / P_HCO3_ext + 1 / P_HCO3_int + K_HCO3_ext / (P_HCO3_ext * HCO3_ext)))^(-1)
  Js_bm = (1 / x_T * (1 / P_HCO3_ext + 1 / P_HCO3_int))^(-1)
  Jo_cm = (1 / x_T * (1 / P_Cl_ext + 1 / P_Cl_int + K_Cl_int / (P_Cl_int * Cl_int)))^(-1)
  Ji_cm = (1 / x_T * (1 / P_Cl_ext + 1 / P_Cl_int + K_Cl_ext / (P_Cl_ext * Cl_ext)))^(-1)
  Js_cm = (1 / x_T * (1 / P_Cl_ext + 1 / P_Cl_int))^(-1)